Organism: Homo sapiens

Complexes listed under this subunit:
[this subunit] x10 [PDB; PDB:5f98, PDB:5f9h, PDB:3lrn, PDB:3ncu, PDB:3lrr, PDB:7bah, PDB:3og8, PDB:2qfb]

Subunit: RIGI